Curated chemical-gene interactions, Comparative Toxicogenomics Database
Organism: Rattus norvegicus

The compound results in increased expression of mRNA:
- Bad, Bax, Casp1, Casp2, Casp4, Casp9, Fas, Faslg, Tp53 (PMID 27087316)
- Akt2, Casp8, Map1lc3a, Pik3cg, Pten (PMID 30228064)
- Atg12, Atg3, Atg5, Atg7, Becn1 (PMID 28041982)
- Fasn, Lpl, Pparg, Srebf1 (PMID 24388992)
- Gh1 (PMID 19145065)
- Lpar3 (PMID 24460192)
- Pgr (PMID 17033158)
- Prl (PMID 19463694)
- S100g (PMID 17365578)
- Tnf (PMID 27109770)

The compound results in increased expression of protein:
- Apaf1, Bad, Bax, Bcl2l11, Becn1, Ccnb1, Cdkn1a, Cdkn1b (PMID 26804764)
- Fas, Faslg, Tp53 (PMID 27087316)
- Adipoq, Lep (PMID 24388992)
- Gh1 (PMID 19145065)
- Pcna (PMID 18839522)
- S100g (PMID 17365578)
- Tnf (PMID 27109770)

The compound results in decreased expression of mRNA:
- Bcl2, Bcl2l1, Casp8, Cat, Cyp1b1, Pcna, Sod1 (PMID 27087316)
- Casp1, Casp6, Casp7, Casp9, Gpx1, Ifng (PMID 27109770)
- Akt1 (PMID 30228064)
- Esr1 (PMID 24388992)

The compound results in decreased expression of protein:
- Bcl2, Ccna2, Ccnd1, Mcl1 (PMID 26804764)
- Bcl2l1, Fshb, Lhb (PMID 27087316)
- Esr1 (PMID 24388992)
- Pcna (PMID 27109770)

The compound results in decreased phosphorylation of protein:
- Akt1, Eif4ebp1, Mtor, Rps6kb1, Tsc2 (PMID 26804764)
- Pten (PMID 30228064)

The compound affects the expression of mRNA:
- Apaf1, Casp3, Il1b, Pcna (PMID 27109770)

The compound results in increased activity of protein:
- Ahr (PMID 28728110)
- Esr1 (PMID 17174995)
- Nr1i2 (PMID 17483497)

The compound results in increased secretion of protein:
- Gh1 (PMID 19463694)
- Lhb (PMID 30228064)
- Prl (PMID 17174995)

The compound results in increased phosphorylation of protein:
- Mapk1 (PMID 17174995)
- Mapk3 (PMID 19463694)
- Mtor (PMID 30228064)

The compound binds to protein:
- Afp (PMID 23013281)

The compound results in increased cleavage of protein:
- Casp3 (PMID 26804764)

The compound results in increased expression of protein modified form:
- Casp3 (PMID 30228064)

The compound affects the expression of protein:
- Lhb (PMID 15888928)

The compound results in decreased activity of protein:
- P4hb (PMID 16617682)

Interactions in context:
- Acetylcysteine inhibits the reaction [the compound results in decreased phosphorylation of AKT1 protein] (PMID 26804764)
- [bisphenol A co-treated with the compound] results in increased expression of AKT1 mRNA (PMID 30228064)
- bisphenol A inhibits the reaction [the compound results in decreased expression of AKT1 mRNA] (PMID 30228064)
- 3-methyladenine promotes the reaction [the compound results in increased expression of BAX protein] (PMID 26804764)
- Acetylcysteine inhibits the reaction [the compound results in increased expression of BAX protein] (PMID 26804764)
- [bisphenol A co-treated with the compound] results in decreased expression of BCL2 mRNA (PMID 30228064)
- 3-methyladenine inhibits the reaction [the compound results in increased expression of BECN1 protein] (PMID 26804764)
- Acetylcysteine inhibits the reaction [the compound results in increased expression of BECN1 protein] (PMID 26804764)
- AICA ribonucleotide promotes the reaction [the compound results in increased expression of BECN1 protein] (PMID 28041982)
- dorsomorphin inhibits the reaction [the compound results in increased expression of BECN1 protein] (PMID 28041982)
- PRKAA1 protein promotes the reaction [the compound results in increased expression of BECN1 protein] (PMID 28041982)
- 3-methyladenine promotes the reaction [the compound results in increased cleavage of CASP3 protein] (PMID 26804764)
- the compound results in decreased expression of and results in increased phosphorylation of CASP3 protein (PMID 27109770)
- Acetylcysteine inhibits the reaction [the compound results in increased cleavage of CASP3 protein] (PMID 26804764)
- [bisphenol A co-treated with the compound] results in increased expression of CASP3 mRNA (PMID 30228064)
- bisphenol A inhibits the reaction [the compound results in increased expression of CASP3 protein modified form] (PMID 30228064)
- the compound affects the reaction [bisphenol A results in increased expression of CASP8 mRNA] (PMID 30228064)
- bisphenol A affects the reaction [the compound results in increased expression of CASP8 mRNA] (PMID 30228064)
- the compound promotes the reaction [NR1I2 protein results in increased expression of CYP3A23-3A1 mRNA] (PMID 17483497)
- Acetylcysteine inhibits the reaction [the compound results in decreased phosphorylation of EIF4EBP1 protein] (PMID 26804764)
- dorsomorphin inhibits the reaction [the compound results in decreased phosphorylation of EIF4EBP1 protein] (PMID 28041982)
- PRKAA1 protein promotes the reaction [the compound results in decreased phosphorylation of EIF4EBP1 protein] (PMID 28041982)
- [the compound results in increased susceptibility to bisphenol A] which results in increased secretion of FSHB protein (PMID 30228064)
- Fulvestrant inhibits the reaction [the compound results in increased expression of GH1 mRNA] (PMID 19145065, 19463694)
- Fulvestrant inhibits the reaction [the compound results in increased expression of GH1 protein] (PMID 19145065)
- Fulvestrant inhibits the reaction [the compound results in increased secretion of GH1 protein] (PMID 19463694)
- the compound inhibits the reaction [bisphenol A results in increased secretion of LHB protein] (PMID 30228064)
- the compound results in decreased expression of and results in decreased secretion of LHB protein (PMID 17033158)
- bisphenol A inhibits the reaction [the compound results in increased secretion of LHB protein] (PMID 30228064)
- the compound analog affects the reaction [Estradiol affects the phosphorylation of MAPK1 protein] (PMID 20870566)
- the compound analog affects the reaction [Estriol affects the phosphorylation of MAPK1 protein] (PMID 20870566)
- the compound analog affects the reaction [Estrone affects the phosphorylation of MAPK1 protein] (PMID 20870566)
- the compound analog affects the reaction [Estradiol affects the phosphorylation of MAPK3 protein] (PMID 20870566)
- the compound analog affects the reaction [Estriol affects the phosphorylation of MAPK3 protein] (PMID 20870566)
- the compound analog affects the reaction [Estrone affects the phosphorylation of MAPK3 protein] (PMID 20870566)
- the compound inhibits the reaction [bisphenol A results in decreased expression of MTOR mRNA] (PMID 30228064)
- the compound inhibits the reaction [bisphenol A results in increased phosphorylation of MTOR protein] (PMID 30228064)
- Acetylcysteine inhibits the reaction [the compound results in decreased phosphorylation of MTOR protein] (PMID 26804764)
- AICA ribonucleotide promotes the reaction [the compound results in decreased phosphorylation of MTOR protein] (PMID 28041982)
- bisphenol A inhibits the reaction [the compound results in increased phosphorylation of MTOR protein] (PMID 30228064)
- dorsomorphin inhibits the reaction [the compound results in decreased phosphorylation of MTOR protein] (PMID 28041982)
- PRKAA1 protein promotes the reaction [the compound results in decreased phosphorylation of MTOR protein] (PMID 28041982)
- the compound inhibits the reaction [Triiodothyronine, Reverse binds to P4HB protein] (PMID 16617682)
- the compound promotes the reaction [bisphenol A results in increased expression of PIK3CG mRNA] (PMID 30228064)
- bisphenol A promotes the reaction [the compound results in increased expression of PIK3CG mRNA] (PMID 30228064)
- PRKAA1 protein promotes the reaction [the compound results in decreased phosphorylation of RPS6KB1 protein] (PMID 28041982)
- [the compound results in increased susceptibility to bisphenol A] which results in decreased expression of PRKAA2 mRNA (PMID 30228064)
- [bisphenol A co-treated with the compound] results in decreased expression of PRKAA2 mRNA (PMID 30228064)
- Fulvestrant inhibits the reaction [the compound results in increased expression of PRL mRNA] (PMID 19463694)
- Fulvestrant inhibits the reaction [the compound results in increased secretion of PRL protein] (PMID 19463694)
- the compound promotes the reaction [bisphenol A results in decreased phosphorylation of PTEN protein] (PMID 30228064)
- bisphenol A inhibits the reaction [the compound results in decreased phosphorylation of PTEN protein] (PMID 30228064)
- Acetylcysteine inhibits the reaction [the compound results in decreased phosphorylation of RPS6KB1 protein] (PMID 26804764)
- dorsomorphin inhibits the reaction [the compound results in decreased phosphorylation of RPS6KB1 protein] (PMID 28041982)
- dorsomorphin inhibits the reaction [the compound results in decreased phosphorylation of TSC2 protein] (PMID 28041982)

Effects on cell and tissue processes:
- the compound affects the reaction [bisphenol A results in increased activation of protein kinase B activity], in Testis (PMID 30228064)
- the compound results in increased activation of protein kinase B activity, in Testis (PMID 30228064)
- [bisphenol A co-treated with the compound] results in increased activation of protein kinase B activity, in Testis (PMID 30228064)
- [the compound results in increased negative regulation of peptidyl-threonine phosphorylation] which results in decreased AMP-activated protein kinase activity, in Testis (PMID 30228064)
- bisphenol A inhibits the reaction [[the compound results in increased negative regulation of peptidyl-threonine phosphorylation] which results in decreased AMP-activated protein kinase activity], in Testis (PMID 30228064)
- [bisphenol A co-treated with the compound] results in increased apoptotic chromosome condensation, in Testis, Spermatocytes (PMID 30228064)
- 3-methyladenine promotes the reaction [the compound results in increased apoptotic process], in Sertoli Cells, Cells, Cultured (PMID 26804764)
- the compound results in increased apoptotic process, in Sertoli Cells, Cells, Cultured (PMID 26804764)
- the compound results in increased apoptotic process, in Testis (PMID 27087316, 27109770)
- Acetylcysteine inhibits the reaction [the compound results in increased apoptotic process], in Sertoli Cells, Cells, Cultured (PMID 26804764)
- the compound results in increased autophagosome organization, in Sertoli Cells, Cells, Cultured (PMID 26804764)
- the compound results in increased cell motility, in Cells, Cultured (PMID 24460192)
- the compound results in increased cell motility, in Liver, Epithelial Cells (PMID 24460192)
- LPAR1 protein promotes the reaction [the compound results in increased cell motility], in Cells, Cultured (PMID 24460192)
- LPAR1 protein promotes the reaction [the compound results in increased cell motility], in Liver, Epithelial Cells (PMID 24460192)
- LPAR3 protein promotes the reaction [the compound results in increased cell motility], in Cells, Cultured (PMID 24460192)
- LPAR3 protein promotes the reaction [the compound results in increased cell motility], in Liver, Epithelial Cells (PMID 24460192)
- the compound results in decreased cell population proliferation, in Sertoli Cells, Cells, Cultured (PMID 26804764)
- the compound affects flagellated sperm motility, in Testis (PMID 27109770)
- the compound results in decreased glutathione peroxidase activity, in Testis (PMID 27087316, 27109770)
- the compound results in decreased glutathione peroxidase activity, in Serum (PMID 27087316, 27109770)
- the compound results in increased lipid catabolic process, in Testis (PMID 27087316)
- the compound results in increased lipid catabolic process, in Serum (PMID 27109770)
- the compound results in decreased lipid import into cell, in Leydig Cells (PMID 35005817)
- the compound results in increased lipid oxidation, in Testis (PMID 30228064)
- [the compound results in increased lipid oxidation] which results in increased abundance of Malondialdehyde, in Testis (PMID 30228064)
- the compound results in increased lysosome organization, in Sertoli Cells, Cells, Cultured (PMID 26804764)
- the compound affects male germ cell proliferation, in Testis (PMID 27109770)
- the compound results in increased negative regulation of mitotic cell cycle, in Sertoli Cells, Cells, Cultured (PMID 26804764)
- the compound results in increased negative regulation of organ growth, in Testis (PMID 35005817)
- the compound results in increased negative regulation of peptidyl-threonine phosphorylation, in Testis (PMID 30228064)
- bisphenol A inhibits the reaction [the compound results in increased negative regulation of peptidyl-threonine phosphorylation], in Testis (PMID 30228064)
- the compound inhibits the reaction [bisphenol A results in increased negative regulation of superoxide dismutase activity], in Testis (PMID 30228064)
- [bisphenol A co-treated with the compound] results in increased negative regulation of superoxide dismutase activity, in Testis (PMID 30228064)
- the compound results in increased negative regulation of testosterone secretion, in Serum (PMID 35005817)
- the compound promotes the reaction [[Adenosine Monophosphate results in increased positive regulation of protein serine/threonine kinase activity] which results in increased negative regulation of TOR signaling], in Sertoli Cells (PMID 28041982)
- the compound results in increased negative regulation of TOR signaling, in Sertoli Cells (PMID 28041982)
- AICA ribonucleotide promotes the reaction [the compound results in increased negative regulation of TOR signaling], in Sertoli Cells, Cells, Cultured (PMID 28041982)
- dorsomorphin inhibits the reaction [the compound promotes the reaction [Adenosine Monophosphate results in increased negative regulation of TOR signaling]], in Sertoli Cells, Cells, Cultured (PMID 28041982)
- PRKAA1 protein promotes the reaction [the compound results in increased negative regulation of TOR signaling], in Sertoli Cells, Cells, Cultured (PMID 28041982)
- the compound promotes the reaction [bisphenol A results in increased positive regulation of apoptotic DNA fragmentation], in Testis (PMID 30228064)
- the compound results in increased positive regulation of apoptotic DNA fragmentation, in Testis (PMID 30228064)
- bisphenol A promotes the reaction [the compound results in increased positive regulation of apoptotic DNA fragmentation], in Testis (PMID 30228064)
- the compound results in increased positive regulation of autophagosome assembly, in Sertoli Cells (PMID 28041982)
- AICA ribonucleotide promotes the reaction [the compound results in increased positive regulation of autophagosome assembly], in Sertoli Cells, Cells, Cultured (PMID 28041982)
- [bisphenol A co-treated with the compound] results in increased positive regulation of autophagosome assembly, in Testis (PMID 30228064)
- dorsomorphin inhibits the reaction [the compound promotes the reaction [Adenosine Monophosphate results in increased positive regulation of autophagosome assembly]], in Sertoli Cells, Cells, Cultured (PMID 28041982)
- PRKAA1 protein promotes the reaction [the compound results in increased positive regulation of autophagosome assembly], in Sertoli Cells, Cells, Cultured (PMID 28041982)
- [bisphenol A co-treated with the compound] results in increased positive regulation of cell death, in Seminiferous Epithelium (PMID 30228064)
- the compound results in increased positive regulation of glutathione peroxidase activity, in Testis (PMID 30228064)
- [bisphenol A co-treated with the compound] results in increased positive regulation of glutathione peroxidase activity, in Testis (PMID 30228064)
- bisphenol A inhibits the reaction [the compound results in increased positive regulation of glutathione peroxidase activity], in Testis (PMID 30228064)
- the compound results in increased positive regulation of organ growth, in Testis (PMID 30228064)
- the compound results in increased positive regulation of organ growth, in Epididymis (PMID 30228064)
- bisphenol A affects the reaction [the compound results in increased positive regulation of organ growth], in Epididymis (PMID 30228064)
- [bisphenol A results in increased susceptibility to the compound] which results in increased positive regulation of protein processing in phagocytic vesicle, in Testis (PMID 30228064)
- the compound promotes the reaction [Adenosine Monophosphate results in increased positive regulation of protein serine/threonine kinase activity], in Sertoli Cells (PMID 28041982)
- AICA ribonucleotide promotes the reaction [the compound promotes the reaction [Adenosine Monophosphate results in increased positive regulation of protein serine/threonine kinase activity]], in Sertoli Cells, Cells, Cultured (PMID 28041982)
- dorsomorphin inhibits the reaction [the compound promotes the reaction [Adenosine Monophosphate results in increased positive regulation of protein serine/threonine kinase activity]], in Sertoli Cells, Cells, Cultured (PMID 28041982)
- PRKAA1 protein promotes the reaction [the compound promotes the reaction [Adenosine Monophosphate results in increased positive regulation of protein serine/threonine kinase activity]], in Sertoli Cells, Cells, Cultured (PMID 28041982)
- the compound results in increased positive regulation of superoxide dismutase activity, in Testis (PMID 30228064)
- bisphenol A inhibits the reaction [the compound results in increased positive regulation of superoxide dismutase activity], in Testis (PMID 30228064)
- the compound results in increased positive regulation of testosterone secretion, in Serum (PMID 30228064)
- bisphenol A inhibits the reaction [the compound results in increased positive regulation of testosterone secretion], in Serum (PMID 30228064)
- the compound results in increased reactive oxygen species biosynthetic process, in Sertoli Cells, Cells, Cultured (PMID 26804764)
- Acetylcysteine inhibits the reaction [the compound results in increased reactive oxygen species biosynthetic process], in Sertoli Cells, Cells, Cultured (PMID 26804764)
- the compound results in decreased spermatogenesis, in Testis (PMID 27087316)
- [bisphenol A co-treated with the compound] results in decreased spermatogenesis, in Testis (PMID 30228064)
- the compound results in decreased superoxide dismutase activity, in Testis (PMID 27087316, 27109770)
- the compound results in decreased superoxide dismutase activity, in Serum (PMID 27087316, 27109770)
- the compound results in decreased testosterone biosynthetic process, in Plasma (PMID 27087316)

Compound: 4-nonylphenol (MeSH C041594)
